hsa-miR-4746-5p
Homo sapiens, DIANA-TarBase

Experimentally supported targets (4):
- BLVRB (biliverdin reductase B)
- KPNA1 (karyopherin subunit alpha 1)
- NHLH2 (nescient helix-loop-helix 2)
- SON (SON DNA and RNA binding protein)
